EC 1.14.15.13: pulcherriminic acid synthase (BRENDA)
Synonyms: cyclo-L-leucyl-L-leucyl dipeptide oxidase, CYP134A1, CypX
MetaCyc pathways: pulcherrimin biosynthesis

Protein in Bacillus subtilis: cypX (O34926) [Cryle 2010]
Natural substrates and products in Bacillus subtilis: cyclo(L-leucyl-L-leucyl) + reduced ferredoxin + O2 -> pulcherriminic acid + oxidized ferredoxin + H2O [Cryle 2010]
Substrates and products in Bacillus subtilis: 1-phenylimidazole + reduced ferredoxin + O2 -> ? + oxidized ferredoxin + H2O [Cryle 2010]; 2,5-di-tert-butylhydroquinone + reduced ferredoxin + O2 -> ? + oxidized ferredoxin + H2O [Cryle 2010]; 2,5-di-tert-butylquinone + reduced ferredoxin + O2 -> ? + oxidized ferredoxin + H2O [Cryle 2010]; 2-phenylimidazole + reduced ferredoxin + O2 -> ? + oxidized ferredoxin + H2O [Cryle 2010]; 4-phenylimidazole + reduced ferredoxin + O2 -> ? + oxidized ferredoxin + H2O [Cryle 2010]; cyclo(L-alanyl-L-alanyl) + reduced ferredoxin + O2 -> ? + oxidized ferredoxin + H2O [Cryle 2010]; cyclo(L-leucyl-L-phenylalanyl) + reduced ferredoxin + O2 -> ? + oxidized ferredoxin + H2O [Cryle 2010]; cyclo(L-leucyl-L-prolyl) + reduced ferredoxin + O2 -> ? + oxidized ferredoxin + H2O [Cryle 2010]; cyclo(L-leucyl-L-tryptophanyl) + reduced ferredoxin + O2 -> ? + oxidized ferredoxin + H2O [Cryle 2010]; cyclo(L-methionyl-L-methionyl) + reduced ferredoxin + O2 -> ? + oxidized ferredoxin + H2O [Cryle 2010]; cyclo(L-valyl-L-valyl) + reduced ferredoxin + O2 -> ? + oxidized ferredoxin + H2O [Cryle 2010]; the enzyme does not use dimethylpyrazine and tetramethylpyrazine as substrates [Cryle 2010]
Cofactors in Bacillus subtilis: heme [Cryle 2010]
Variants in Bacillus subtilis: A356T (mutant enzyme A356T crystallizes under several PEG-3350 conditions, with an optimum pH around 6 and a relatively low PEG concentration (12-15% (w/v)). The wild-type protein does not crystallize under these conditions, while the protein of the A356T mutant crystallizes readily and forms large, thin plates) [Cryle 2010]
Crystal structure in Bacillus subtilis: mutant enzyme A356T, hanging drop vapor diffusion method, using 0.1 M Bis-Tris (pH 6.5), 0.1 M MgCl2, 12% (w/v) polyethylene glycol 3350 [Cryle 2010]
Cloning in Bacillus subtilis: expressed in Escherichia coli BL21(DE3) cells [Cryle 2010]
Purification in Bacillus subtilis: Ni-NTA column chromatography, Resource Q column chromatography, and Superose-12 gel filtration [Cryle 2010]
Names used in Bacillus subtilis: cyclo-L-leucyl-L-leucyl dipeptide oxidase [Cryle 2010]; CYP134A1 [Cryle 2010]; CypX [Cryle 2010]

Protein in Aspergillus parasiticus: ATCC 56775 [Yu 2000]
Subunits in Aspergillus parasiticus: x * 56300, calculated from amino acid sequence [Yu 2000]
Molecular weight in Aspergillus parasiticus: 56300 Da (x * 56300, calculated from amino acid sequence) [Yu 2000]
Names used in Aspergillus parasiticus: CypX [Yu 2000]

Protein in Aspergillus parasiticus SRRC 143: ATCC 56775 [Yu 2000]

References:
[Yu 2000] Yu, J.; Chang, P.K.; Bhatnagar, D.; Cleveland, T.E. Genes encoding cytochrome P450 and monooxygenase enzymes define one end of the aflatoxin pathway gene cluster in Aspergillus parasiticus (2000), Appl. Microbiol. Biotechnol., 53, 583-590.
[Cryle 2010] Cryle, M.J.; Bell, S.G.; Schlichting, I. Structural and biochemical characterization of the cytochrome P450 CypX (CYP134A1) from Bacillus subtilis: a cyclo-L-leucyl-L-leucyl dipeptide oxidase (2010), Biochemistry, 49, 7282-7296.